SLC39A3
Organism: Homo sapiens
Identifier: Q9BRY0
Protein name: Zinc transporter ZIP3

Regulation collected from pathway and interaction resources:
MYC (Myc proto-oncogene protein) activates SLC39A3 [SPIKE; PMID 17093053]
Signalling regulators without a cited paper, each inhibits SLC39A3: ATM, ATR, ETV6, SFRP1, SLC33A1, TRIM29 [KEGG]
Signalling regulators without a cited paper, each acts on SLC39A3: PRKCZ [PhosphoPoint]
Signalling regulators without a cited paper, each activates SLC39A3: RAB39B, TBK1 [KEGG]
RREB1 (Ras-responsive element-binding protein 1) induces transcription of SLC39A3 [TRRUST, DoRothEA confidence D; PMID 21613827]
Binding partners, no direction known: HEBP1 [KEGG]; KLF2 [KEGG]; NFE2L2 [KEGG]

Intercellular roles and location: intracellular, plasma membrane, receptor, transmembrane, transporter